CABYR (Homo sapiens): relations recorded in Comparative Toxicogenomics Database
Pathway Commons computed the links between genes from records about chemicals. Many just mean that two genes share a chemical or a treatment in the cited papers.

CABYR has its expression controlled by NOG [PMID 27188386].
CABYR has its state changed by ABCB1 [PMID 25728017, 28903495]; ALAD [PMID 16341691, 19515364, 20510440, 28903495, 30025905, 30081045]; ALDH2 [PMID 28212632, 28903495]; BACH1 [PMID 28903495, 36096218]; GCLM [PMID 25728017, 28903495]; GSTT1 [PMID 25728017, 28903495]; HECTD4 [PMID 28212632, 28903495]; MT2A [PMID 22005883, 28903495]; MYL2 [PMID 28212632, 28903495]; SLC11A2 [PMID 25483413, 28903495]; SLC4A7 [PMID 17687451, 28903495]; STIM1 [PMID 24953315, 28903495]; TRPC1 [PMID 24953315, 28903495]; VDR [PMID 19515364, 20692022, 23433214, 28903495].
CABYR is affected by 2,3,7,8-tetrachlorodibenzodioxine [PMID 16891777, 27913140, 28922406]; 2-methylcholine [PMID 21179406]; Arsenic [PMID 36861143]; aflatoxin B1 [PMID 20106945, 21632981, 21641981, 22100608, 27153756]; all-trans-retinoic acid [PMID 23724009]; aristolochic acid A [PMID 33212167]; benzo[a]pyrene [PMID 20064835, 20106945, 21632981, 21871943, 22316170, 27901495]; bis(2-chloroethyl) sulfide [PMID 25102026]; cadmium atom [PMID 35301059]; cannabidiol [PMID 27918106]; cisplatin [PMID 27392435]; cyclosporin A [PMID 27989131]; dorsomorphin [PMID 27188386]; doxorubicin [PMID 30031762]; fonofos [PMID 22847954]; hydrogen peroxide [PMID 20044591]; lead(0) [PMID 28903495]; methylmercury chloride [PMID 28001369]; nickel atom [PMID 24768652, 25583101]; p-chloromercuribenzoic acid [PMID 26272509, 27188386]; parathion [PMID 22847954]; phenylmercury acetate [PMID 26272509, 27188386]; silicon dioxide [PMID 22300531, 25351596]; sodium arsenite [PMID 25879800, 29301061, 34032870]; sulforaphane [PMID 31838189].
CABYR is affected by terbufos [PMID 22847954]; valproic acid [PMID 25979313, 29154799].